O1c-O7a:*-C7a:P1b-P1b
KEGG reaction class RC00070 (atom-type changes at the reaction centre, the different atoms and the matched atoms)

## Substrate-product pairs
* AMP / Lipoyl-AMP
* AMP / 1-(5-O-Phospho-beta-D-ribofuranosyl)-5-(sulfanylcarbonyl)pyridin-1-ium-3-carbonyl adenylate
* AMP / 5-Carboxy-1-(5-O-phospho-beta-D-ribofuranosyl)pyridin-1-ium-3-carbonyl adenylate
* AMP / 17-(4-Hydroxyphenyl)heptadecanoyl adenylate
* AMP / 19-(4-Hydroxyphenyl)nonadecanoyl adenylate
* AMP / L-2-Aminoadipate adenylate
* AMP / Biotinyl-5'-AMP
* AMP / Acetyl adenylate
* AMP / 5'-Benzoylphosphoadenosine
* IMP / 5'-Butyrylphosphoinosine
* AMP / Propionyladenylate
* AMP / L-Threonylcarbamoyladenylate
* AMP / 5'-Acylphosphoadenosine
* AMP / O-Carbamoyladenylate

## Reactions
* Lipoyl-AMP + Lipoyl-carrier protein E2 <=> Enzyme N6-(lipoyl)lysine + AMP (R12450)
* Lipoyl-AMP + [Lipoyl-carrier protein]-L-lysine <=> Protein N6-(lipoyl)lysine + AMP (R07771)
* 1-(5-O-Phospho-beta-D-ribofuranosyl)-5-(sulfanylcarbonyl)pyridin-1-ium-3-carbonyl adenylate + [Protein]-L-cysteine <=> AMP + [Protein]-S-[1-(5-O-phosphono-beta-D-ribofuranosyl)-5-(sulfanylcarbonyl)pyridin-1-ium-3-carbonyl]-L-cysteine (R12064)
* 5-Carboxy-1-(5-O-phospho-beta-D-ribofuranosyl)pyridin-1-ium-3-carbonyl adenylate + [Protein]-L-cysteine <=> AMP + [Protein]-S-[5-carboxy-1-(5-O-phosphono-beta-D-ribofuranosyl)pyridin-1-ium-3-carbonyl]-L-cysteine (R12060)
* 17-(4-Hydroxyphenyl)heptadecanoyl adenylate + Acyl-carrier protein <=> AMP + 17-(4-Hydroxyphenyl)heptadecanoyl-[acp] (R11923)
* 19-(4-Hydroxyphenyl)nonadecanoyl adenylate + Acyl-carrier protein <=> AMP + 19-(4-Hydroxyphenyl)nonadecanoyl-[acp] (R11925)
* L-2-Aminoadipate adenylate + Holo-Lys2 <=> alpha-Aminoadipoyl-S-acyl enzyme + AMP (R04863)
* Biotinyl-5'-AMP + CoA <=> AMP + Biotinyl-CoA (R03762)
* Acetyl adenylate + H2O <=> AMP + Acetate (R00322)
* 5'-Benzoylphosphoadenosine + H2O <=> AMP + Benzoate (R01423)
* 5'-Butyrylphosphoinosine + H2O <=> IMP + Butanoic acid (R01690)
* Propionyladenylate + CoA <=> AMP + Propanoyl-CoA (R00926)
* L-Threonylcarbamoyladenylate + tRNA adenine <=> AMP + N6-L-Threonylcarbamoyladenine in tRNA (R10648)
* 5'-Acylphosphoadenosine + H2O <=> AMP + Carboxylate (R00542)
* Acetyl adenylate + CoA <=> AMP + Acetyl-CoA (R00236)
* O-Carbamoyladenylate + Kanamycin A <=> AMP + 6''-O-Carbamoylkanamycin A (R10544)
* Biotinyl-5'-AMP + Apo-[carboxylase] <=> AMP + Holo-[carboxylase] (R05145)
* O-Carbamoyladenylate + Tobramycin <=> AMP + Nebramycin 5' (R10543)

## Pathways
* Purine metabolism (rn00230)

## Orthologs
* L-2-aminoadipate reductase [EC:1.2.1.95] (K00143)
* N6-L-threonylcarbamoyladenine synthase [EC:2.3.1.234] (K01409)
* acetyl-CoA synthetase [EC:6.2.1.1] (K01895)
* propionyl-CoA synthetase [EC:6.2.1.17] (K01908)
* acetate/butyrate---CoA ligase [EC:6.2.1.1 6.2.1.2] (K01913)
* biotin---protein ligase [EC:6.3.4.9 6.3.4.10 6.3.4.11 6.3.4.15] (K01942)
* biotin---[acetyl-CoA-carboxylase] ligase / type III pantothenate kinase [EC:6.3.4.15 2.7.1.33] (K01947)
* BirA family transcriptional regulator, biotin operon repressor / biotin---[acetyl-CoA-carboxylase] ligase [EC:6.3.4.15] (K03524)
* lipoate---protein ligase [EC:6.3.1.20] (K03800)
* cysteine-dependent pyridinium-3,5-bisthiocarboxylic acid mononucleotide synthase [EC:4.4.1.37 4.4.1.45] (K06864)
* lipoyltransferase 1 (K10105)
* bifunctional N6-L-threonylcarbamoyladenine synthase / protein kinase Bud32 [EC:2.3.1.234 2.7.11.1] (K15904)
* 4-hydroxyphenylalkanoate adenylyltransferase [EC:6.2.1.51] (K21059)
